A KEGG ortholog group

## Functional classification
- KEGG Orthology (KO) > Brite Hierarchies > Protein families: metabolism > Protein phosphatases and associated proteins
- Protein phosphatases and associated proteins > Protein serine/threonine phosphatases > Phosphoprotein phosphatases (PPPs) > Protein phosphatase-1 > PP1-interacting proteins (PIPs)

This ortholog is protein phosphatase 1 regulatory subunit 14B.
KEGG ortholog K17555
Symbol: PPP1R14B

## Genes in model organisms
- Homo sapiens (human): PPP1R14B
- Mus musculus (house mouse): Ppp1r14b
- Drosophila melanogaster (fruit fly): CG17124
- Caenorhabditis elegans (nematode): F55C10.5
- Rattus norvegicus (rat): Ppp1r14b
- Danio rerio (zebrafish): ppp1r14bb, ppp1r14d, ppp1r14ba

## Cross-references
- GO: 0004864

## References
- Eto M et al. A novel phosphoprotein inhibitor of protein type-1 phosphatase holoenzymes. Biochemistry 38:16952-7 (1999) doi:10.1021/bi992030o
